MNXR157028: Exchange of PheProArg

Reaction: Phenylalanyl-Prolyl-Arginine [side 1] = Phenylalanyl-Prolyl-Arginine [side 2]
Mass and charge balanced. Transport between compartments.
Compounds:
- Phenylalanyl-Prolyl-Arginine (MNXM744841; biggM:pheproarg), C20H31N6O4, charge 1, SMILES NC(=[NH2+])NCCC[C@@H](NC(=O)[C@H]1CCCN1C(=O)[C@H](N)CC1=CC=CC=C1)C(=O)O

The same reaction in each source database:
- BiGG EX_pheproarg_e (Exchange of PheProArg): Phenylalanyl-Prolyl-Arginine [model boundary] = Phenylalanyl-Prolyl-Arginine [extracellular]
